Agonism, Androgen receptor leads to Increased, Male Biased Sex Ratio
Key event relationship 2349, AOP-Wiki
Upstream event: Agonism, Androgen receptor
Downstream event: Increased, Male Biased Sex Ratio

Taxa (evidence): zebrafish (high), medaka (moderate), Chinook salmon (moderate), fathead minnow (moderate)
Life stages: Development (high)
Sex: Unspecific (high)

Part of:
- Androgen receptor agonism leading to male-biased sex ratio (AOP 376)

Description:
This key event relationship (KER) links androgen receptor agonism in teleost fish during gonadogenesis to a male-biased sex ratio in a population. Sex determination in teleost fishes is highly plastic; it can be genetically or environmentally influenced. Species with environmentally-based sex determination in particular can be very sensitive to some steroid hormones during the period of differentiation. Exogenous hormones are of ecological concern because they have the potential to alter gonad development and sex differentiation. Activation of the androgen receptor (AR) by endogenous androgens plays a crucial role in normal sex differentiation, sexual maturation, and spermatogenesis in vertebrates and inappropriate signaling by exogenous AR agonists can disrupt theses processes. For example, studies have shown that during early development in some teleost species, exposure to androgenic steroids can induce complete gonadal sex inversion, resuting in increased differentiation to testis. This will result in a male-biased sex ratio in a population.

Weight of evidence:
See below.

Biological plausibility:
The biological plausibility linking AR activation to a male-biased sex ratio in a population is very strong. Actions of androgens are mediated by the AR, a ligand-dependent transcription factors (Hossain et al., 2008). Steroidal androgens act by entering the cell and forming a complex with the AR, resulting in conformational change (Bohen et al., 1995; Pratt and Toft, 1997). The ligand-AR complex is translocated to the nucleus where it binds to specific short DNA sequences thereby activating transcripton of androgen regulated genes (Harbott et al., 2009). During sexual development, endogenous androgen can therefore induce the upregulation of many genes involved in the male developmental pathway, including gonad development/differentiation.
If the conditions that favor a male developmental pathway (in this case, exposure to AR agonsts) overlap with the critical period of sex differentiation in a given population, it is reasonable that more phenotypic males will be produced (Orn et al., 2003; Seki et al., 2004; Bogers et al., 2006; Morthorst et al., 2010; Baumann et al., 2014; Golan & Levavi-Sivian 2014). Therefore, androgen exposure for repeated or prolonged periods of time conceptually will result in a male-biased population.

Empirical evidence:
There have been several studies with teleost fish exposed to known androgen receptor agonists during early development that have documented a consequent occurrence of male-biased sex ratios.
- Exposure of fish to androgens during early development has been used as a technique to preferentially produce male-biased populations in aquaculture for decades. Pandian and Sheela (1995) provided a comprehensive overview of effects of hormones on sex inversion in the context of aquacultural practices. They reported, for example, that the synthetic androgen 17alpha-methyltestosterone had been used to successfully produce male-biased sex ratios in 25 different teleost species.
- Controlled expoure of zebrafish (Danio rerio) to the synthetic androgen 17β-trenbolone during development has been shown to result in male biased sex ratios (Holbech et al., 2006; Orn et al., 2006; Larsen & Baatrup, 2010; Morthorst et al., 2010; Baumann et al., 2013, 2015; Golan & Levavi-Sivian 2014). Zebrafish studies using binary mixtures of 17β-trenbolone with 17alpha-ethynylestradiol administered via the water also reported an elevated occurrence of males even when the estrogen was present (Orn et al., 2016)
- Exposure to methyltestosterone resulted in male biased cohorts in zebrafish, fathead minnows (Pimephales promelas), and Japanese medaka (Oryzias latipes) (Bogers et al., 2006; Orn et al., 2003; Seki et al., 2004)
- Exposure of zebrafish to dihydrotestosterone, an endogenous AR agonist, during early development reulted in a male biased sex ratio (Baumann et al., 2013; Shi et al., 2018).
- Two-hour immersion of newly hatched, homogametic female Chinook salmon (Oncorhynchus tshawytscha) in different synthetic and natural androgens (methyltestosterone, methyldihydrotestosterone and 11-ketotestosterone) reulted in a concentration dependent increase in male sex ratio in the treated fish (Piferrer & Donaldson, 1993)
- A concentration-dependent increase in percentage of males was observed in channel catfish (Ictalurus punctatus) that were orally administered trenbolone acetate for 60 days starting with swim-up fry (Galvez et al., 1995)

Uncertainties and inconsistencies:
Some studies with sexually undifferentiated channel catfish have demonstrated that oral administration of androgens (methyltestosterone, 17a-ethynyltestosterone, dihydrotestosterone) during development can produce all female populations (Goudie et al., 1983; Davis et al., 1990, 1992). In some instances this could be due to the use of aromatizable androgens such as methyltestosterone that can lead both to masculinization and feminization of fish (e.g., Piferrer et al. 1993), due to conversion of the androgen to its corresponding estrogen analogue (i.e., methylestradiol; Hornung et al. 2004 ). In the cases of non-aromatizable androgens (e.g., dihydrotestosterone) that have been reported to feminize fish exposed during early development, the mechanism underlying this is uncertain, but plausibly could involve activation of the estrogen receptor, which is known to interact with a variety of steroids, including androgens at comparatively high test concentrations.
Also, as noted below, it is uncertain as to the full range of species this key event relationship might be applicable due to susbtantial taxonomic variation in the role that steroid signaling plays in gonadal differentiation.

Known modulating factors:
There are almost certainly many factors that could modulate this KER, but a systematic description of these is not currently possible.
Modulating Factor (MF) | MF Specification | Effect(s) on the KER | Reference(s)
| | |

Quantitative understanding:
There are too few data to develop a quatitative understanding of the linkage between AR activation and male biased sex ratio in fish.

Response-response relationship:
Not applicable.

Time scale:
The timeframe for differentiation of the bipotential gonad and subsequent phenotypic expression of sex is species-dependent occurring, for example, over the course of days to weeks in most fishes. However, this period of time could be substantially longer in long-lived species.

Feedback loops:
None known.

Taxonomic applicability:
Life Stage
The life stage applicable to this KER is developing embryos and juveniles prior to- or during the gonadal developmental stage. This KER is not applicable to sexually differentiated adults.
Sex
The molecular initiating event for this KER occurs prior to gonad differentiation. Therefore, this AOP is only applicable to sexually undifferentiated individuals.
Taxonomic
Most evidence for this KER is derived from fish in the class Osteichthyes. Both phylogenetic analysis and evaluation of protein sequence conservation via SeqAPASS (https://seqapass.epa.gov/seqapass/) has shown that the structure of the AR is well conserved among most vertebrates (e.g., LaLone et al. 2018). This KER is not expected to apply to mammals, birds, or other vertebrates with genetic sex determination. However, it may be applicable to fishes, amphibians, and reptiles with environmentally-dependent sex determination, although outcomes may differ across physiologically different taxa. The present KER is not considered relevant to Agnathans since the AR appears not to be present in jawless fishes (Thornton 2001; Hossain et al 2008).

References:
Baumann, L., Holbech, H., Keiter, S., Kinnberg, K. L., Knörr, S., Nagel, T., & Braunbeck, T. (2013). The maturity index as a tool to facilitate the interpretation of changes in vitellogenin production and sex ratio in the Fish Sexual Development Test. Aquatic toxicology (Amsterdam, Netherlands), 128-129, 34–42.
Baumann, L., Knörr, S., Keiter, S., Nagel, T., Rehberger, K., Volz, S., Oberrauch, S., Schiller, V., Fenske, M., Holbech, H., Segner, H., & Braunbeck, T. (2014). Persistence of endocrine disruption in zebrafish (Danio rerio) after discontinued exposure to the androgen 17β-trenbolone. Environmental toxicology and chemistry, 33(11), 2488–2496. https://doi.org/10.1002/etc.2698
Bogers, R., De Vries-Buitenweg, S., Van Gils, M., Baltussen, E., Hargreaves, A., van de Waart, B., De Roode, D., Legler, J., & Murk, A. (2006). Development of chronic tests for endocrine active chemicals. Part 2: an extended fish early-life stage test with an androgenic chemical in the fathead minnow (Pimephales promelas). Aquatic toxicology (Amsterdam, Netherlands), 80(2), 119–130. https://doi.org/10.1016/j.aquatox.2006.07.020
Bohen, S. P., Kralli, A., & Yamamoto, K. R. (1995). Hold 'em and fold 'em: chaperones and signal transduction. Science (New York, N.Y.), 268(5215), 1303–1304. https://doi.org/10.1126/science.7761850
Davis, K. B., Goudie, C. A., Simco, B. A., Tiersch, T. R., & Carmichael, G. J. (1992). Influence of dihydrotestosterone on sex determination in channel catfish and blue catfish: period of developmental sensitivity. General and comparative endocrinology, 86(1), 147–151. https://doi.org/10.1016/0016-6480(92)90136-8
Davis, K. B., Simco, B. A., Goudie, C. A., Parker, N. C., Cauldwell, W., & Snellgrove, R. (1990). Hormonal sex manipulation and evidence for female homogamety in channel catfish. General and comparative endocrinology, 78(2), 218–223. https://doi.org/10.1016/0016-6480(90)90008-a
Galvez, J., Mazik, P., Phelps, R., Mulvaney, D. (1995) Masculinization of Channel Catfish Ictalurus punctatus by Oral Administration of Trenbolone Acetate. World Aquaculture Society, 26(4), 378-383. https://doi.org/10.1111/j.1749-7345.1995.tb00832.x
Goudie, C., Redner, B., Simco, B. Davis, K. (1983), Feminization of Channel Catfish by Oral Administration of Steroid Sex Hormones. Transactions of the American Fisheries Society, 112: 670-672. https://doi.org/10.1577/1548-8659(1983)112<670:FOCCBO>2.0.CO;2
Harbott, L. K., Burmeister, S. S., White, R. B., Vagell, M., & Fernald, R. D. (2007). Androgen receptors in a cichlid fish, Astatotilapia burtoni: structure, localization, and expression levels. The Journal of comparative neurology, 504(1), 57–73. https://doi.org/10.1002/cne.21435
Hornung, M. W., Jensen, K. M., Korte, J. J., Kahl, M. D., Durhan, E. J., Denny, J. S., Henry, T. R., & Ankley, G. T. (2004). Mechanistic basis for estrogenic effects in fathead minnow (Pimephales promelas) following exposure to the androgen 17alpha-methyltestosterone: conversion of 17alpha-methyltestosterone to 17alpha-methylestradiol. Aquatic toxicology (Amsterdam, Netherlands), 66(1), 15–23. https://doi.org/10.1016/j.aquatox.2003.06.004
Hossain, M. S., Larsson, A., Scherbak, N., Olsson, P. E., & Orban, L. (2008). Zebrafish androgen receptor: isolation, molecular, and biochemical characterization. Biology of reproduction, 78(2), 361–369. https://doi.org/10.1095/biolreprod.107.062018
LaLone, C.A., D.L. Villeneuve, J.A. Doering, B.R. Blackwell, T.R. Transue, C.W. Simmons, J. Swintek, S.J. Degitz, A.J. Williams and G.T. Ankley. 2018. Evidence for cross-species extrapolation of mammalian-based high-throughput screening assay results. Environ. Sci. Technol. 52, 13960-13971.
Larsen, M. G., & Baatrup, E. (2010). Functional behavior and reproduction in androgenic sex reversed zebrafish (Danio rerio). Environmental toxicology and chemistry, 29(8), 1828–1833. https://doi.org/10.1002/etc.214
Morthorst, J. E., Holbech, H., & Bjerregaard, P. (2010). Trenbolone causes irreversible masculinization of zebrafish at environmentally relevant concentrations. Aquatic toxicology (Amsterdam, Netherlands), 98(4), 336–343. https://doi.org/10.1016/j.aquatox.2010.03.008
Pandian, T.J. & Sheela S.G. 1995. Hormonal induction of sex reversal in fish. Aquaculture 138, 1-22.
Pratt, W. B., & Toft, D. O. (1997). Steroid receptor interactions with heat shock protein and immunophilin chaperones. Endocrine reviews, 18(3), 306–360. https://doi.org/10.1210/edrv.18.3.0303
Örn, S., Holbech, H., & Norrgren, L. (2016). Sexual disruption in zebrafish (Danio rerio) exposed to mixtures of 17α-ethinylestradiol and 17β-trenbolone. Environmental toxicology and pharmacology, 41, 225–231. https://doi.org/10.1016/j.etap.2015.12.010
Orn, S., Holbech, H., Madsen, T. H., Norrgren, L., & Petersen, G. I. (2003). Gonad development and vitellogenin production in zebrafish (Danio rerio) exposed to ethinylestradiol and methyltestosterone. Aquatic toxicology (Amsterdam, Netherlands), 65(4), 397–411. https://doi.org/10.1016/s0166-445x(03)00177-2
Orn, S., Yamani, S., & Norrgren, L. (2006). Comparison of vitellogenin induction, sex ratio, and gonad morphology between zebrafish and Japanese medaka after exposure to 17alpha-ethinylestradiol and 17beta-trenbolone. Archives of environmental contamination and toxicology, 51(2), 237–243. https://doi.org/10.1007/s00244-005-0103-y
Piferrer, F., Baker, I. J., & Donaldson, E. M. (1993). Effects of natural, synthetic, aromatizable, and nonaromatizable androgens in inducing male sex differentiation in genotypic female chinook salmon (Oncorhynchus tshawytscha). General and comparative endocrinology, 91(1), 59–65. https://doi.org/10.1006/gcen.1993.1104
Seki, M., Yokota, H., Matsubara, H., Maeda, M., Tadokoro, H., & Kobayashi, K. (2004). Fish full life-cycle testing for androgen methyltestosterone on medaka (Oryzias latipes). Environmental toxicology and chemistry, 23(3), 774–781. https://doi.org/10.1897/03-26
Shi, W. J., Jiang, Y. X., Huang, G. Y., Zhao, J. L., Zhang, J. N., Liu, Y. S., Xie, L. T., & Ying, G. G. (2018). Dydrogesterone Causes Male Bias and Accelerates Sperm Maturation in Zebrafish ( Danio rerio). Environmental science & technology, 52(15), 8903–8911. https://doi.org/10.1021/acs.est.8b02556
Thornton J. W. (2001). Evolution of vertebrate steroid receptors from an ancestral estrogen receptor by ligand exploitation and serial genome expansions. Proceedings of the National Academy of Sciences of the United States of America, 98(10), 5671–5676. https://doi.org/10.1073/pnas.091553298